Organism: Roseateles saccharophilus (Pseudomonas saccharophila)

Member: Glucan 1,4-alpha-maltotetraohydrolase, gene mta, UniProt P22963, EC 3.2.1.60
  Hydrolysis of (1->4)-alpha-D-glucosidic linkages in amylaceous polysaccharides, to remove successive maltotetraose residues from the non-reducing chain ends.
  Cofactors: Ca(2+)
  Location: Secreted

Pathway: starch degradation (glycan degradation) in Roseateles saccharophilus (Pseudomonas saccharophila).
